Curated chemical-gene interactions, Comparative Toxicogenomics Database
Organism: Homo sapiens

Interactions in context:
- RFK protein results in increased abundance of the compound (PMID 21308351)

Effects on cell and tissue processes:
- [Zoledronic Acid affects regulation of cellular metabolic process] which results in increased abundance of the compound, in Kidney Tubules, Proximal, Epithelial Cells, Cell Line (PMID 28871336)

Compound: Flavin Mononucleotide (MeSH D005486)
